TREX-2 transcription-export complex, CETN3 variant
Organism: Homo sapiens
Complex Portal accession: CPX-7281

Required for mRNA nuclear export, linking transcription to nuclear export by chaperoning mature messenger ribonuclear particles from the nuclear interior to the nuclear pore complex (CPX-873)..

Gene Ontology: transcription export complex 2 (GO:0070390); mRNA export from nucleus (GO:0006406); positive regulation of transcription by RNA polymerase II (GO:0045944)

Components:
1. CETN3 (Centrin-3, UniProt O15182)
2. MCM3AP (Germinal-center associated nuclear protein, UniProt O60318)
3. SEM1 (26S proteasome complex subunit SEM1, UniProt P60896)
4. PCID2 (PCI domain-containing protein 2, UniProt Q5JVF3)
5. ENY2 (Transcription and mRNA export factor ENY2, UniProt Q9NPA8)

PDB structures: 4DHX, 3T5X
Evidence: biological system reconstruction evidence based on inference from background scientific knowledge used in manual assertion (ECO:0005547)
References: PMID 3378895, PMID 22307388